Serine/threonine-protein kinase STE7 (STE7, UniProt P06784)

Organism: Saccharomyces cerevisiae S288C
EC: 2.7.12.2

Regulation:
Serine/threonine-protein kinase STE7 activates (+) Phosphorylated mitogen-activated protein kinase KSS1
Serine/threonine-protein kinase STE7 activates (+) Phosphorylated mitogen-activated protein kinase FUS3

Function:
Ste7p is a member of the MAP kinase (MAPK or MEK) family that is involved in both the mating and filamentous growth signaling pathways. Eukaryotic cells use mitogen-activated protein kinase (MAPK) cascades to sense changes in their environment and transmit the signal to the nucleus to activate the proper response. Yeast cells use a conserved set of three MAP kinases to induce both the mating and filamentous growth pathways. Two of the kinases, Ste11p (MAPKK or MEKK) and Ste7p (MAPKK or MEK), are used in both pathways. Fus3p (MAPK) functions primarily in mating while Kss1p is involved in filamentation. The Ste5 protein serves as a scaffold that binds Ste11p, Ste7p, and Fus3p to ensure pathway specificity during the mating response. Both genetic and biochemical experiments have shown that the Ste11 kinase phosphorylates and activates Ste7p, then Ste7p subsequently phosphorylates Fus3p at threonine-180 and tyrosine-182. The kinase cascade culminates with the activation of the transcription factor Ste12p by Fus3p. - Yeast Genome